SynGO synapse annotation of Qki
GO-CAM causal activity model. Organism: Mus musculus.
Rationale: The supplemental table S1 contains 1264 proteins identified in the PSD preparation (Synaptic junctional protein preparation).. Experimental description: Briefly adult mouse brains (2-16 months, 20 animals, 10 g wet weight) were homogenized ... p. 915
Gene products: Qki

Annotated activities:
1. activity of Qki [cell fractionation, mass spectrometry: PMID 16452087]
   occurs in: synapse (part of brain) [PMID 16452087]